RHEA:18809: alanine--oxomalonate transaminase

Enzyme classification: EC 2.6.1.47, alanine--oxomalonate transaminase
Equation: oxomalonate + L-alanine = aminomalonate + pyruvate
Left side:
- oxomalonate [oxomalonate(2−)]: CHEBI:17121; formula C3O5, charge -2; SMILES O=C([O-])C(=O)C(=O)[O-]
- L-alanine [L-alanine zwitterion]: CHEBI:57972; formula C3H7NO2, charge 0; SMILES C[C@H]([NH3+])C(=O)[O-]
Right side:
- aminomalonate [aminomalonate(1−)]: CHEBI:58158; formula C3H4NO4, charge -1; SMILES [NH3+]C(C(=O)[O-])C(=O)[O-]
- pyruvate: CHEBI:15361; formula C3H3O3, charge -1; SMILES CC(=O)C(=O)[O-]
Reaction SMILES (left to right): O=C([O-])C(=O)C(=O)[O-].C[C@H]([NH3+])C(=O)[O-]>>[NH3+]C(C(=O)[O-])C(=O)[O-].CC(=O)C(=O)[O-]
Status: approved, chemically balanced.
Gene Ontology function: GO:0047308 L-alanine:oxomalonate transaminase activity
Cross-references: MetaCyc 2.6.1.47-RXN; KEGG R02970

Literature: PMID:13504217
